sterol 24-C-methyltransferase
Rhea reaction RHEA:59012

Enzyme classification: EC 2.1.1.41, sterol 24-C-methyltransferase
Equation: cycloartenol + S-adenosyl-L-methionine = 24-methylenecycloartanol + S-adenosyl-L-homocysteine + H(+)
Participants:
- cycloartenol: CHEBI:17030; formula C30H50O, charge 0; SMILES CC(C)=CCC[C@@H](C)[C@H]1CC[C@@]2(C)[C@@H]3CC[C@H]4C(C)(C)[C@@H](O)CC[C@@]45C[C@@]35CC[C@]12C
- S-adenosyl-L-methionine [S-adenosyl-L-methionine zwitterion]: CHEBI:59789; formula C15H23N6O5S, charge 1; SMILES C[S+](CC[C@H]([NH3+])C(=O)[O-])C[C@H]1O[C@@H](n2cnc3c(N)ncnc32)[C@H](O)[C@@H]1O
- 24-methylenecycloartanol: CHEBI:1307; formula C31H52O, charge 0; SMILES C=C(CC[C@@H](C)[C@H]1CC[C@@]2(C)[C@@H]3CC[C@H]4C(C)(C)[C@@H](O)CC[C@@]45C[C@@]35CC[C@]12C)C(C)C
- S-adenosyl-L-homocysteine [S-adenosyl-L-homocysteine zwitterion]: CHEBI:57856; formula C14H20N6O5S, charge 0; SMILES Nc1ncnc2c1ncn2[C@@H]1O[C@H](CSCC[C@H]([NH3+])C(=O)[O-])[C@@H](O)[C@H]1O
- H(+) [hydron]: CHEBI:15378; formula H, charge 1; SMILES [H+]
Reaction SMILES (left to right): [H][C@@]12CC[C@@]3([H])C(C)(C)[C@@H](O)CC[C@@]34C[C@@]14CC[C@@]1(C)[C@@]2(C)CC[C@]1([H])[C@H](C)CCC=C(C)C.C[S+](CC[C@H]([NH3+])C(=O)[O-])C[C@H]1O[C@@H](N2C=NC3=C2N=CN=C3N)[C@H](O)[C@@H]1O>>[H][C@@]12CC[C@@]3([H])C(C)(C)[C@@H](O)CC[C@@]34C[C@@]14CC[C@@]1(C)[C@@]2(C)CC[C@]1([H])[C@H](C)CCC(=C)C(C)C.NC1=NC=NC2=C1N=CN2[C@@H]1O[C@H](CSCC[C@H]([NH3+])C(=O)[O-])[C@@H](O)[C@H]1O.[H+]
Status: approved, chemically balanced.
Cross-references: MetaCyc RXN-4021; KEGG R07481

Enzymes curated in Swiss-Prot (1 proteins, 1 organisms):
- Arabidopsis thaliana (Mouse-ear cress): SMT1, Cycloartenol-C-24-methyltransferase (Q9LM02; physiological direction left-to-right; experimental; PMID:10852933)

Literature: PMID:34617240, PMID:28276759, PMID:9746350
